Data on one enzyme class from the literature (BRENDA) (part 2 of 4)
Reaction: a primary alcohol + NAD(P)+ = an aldehyde + NAD(P)H + H+

Substrates and products (continued):
- D-glucose + NADP+ -> ? + NADPH + H+ (146% of the activity with 2-propanol); Thermococcus sibiricus [Stekhanova 2010]
- D-glucose + NADP+ -> ? + NADPH + H+ (146% relative activity as compared to 2-propanol); Thermococcus sibiricus [Stekhanova 2010]
- D-mannose + NADP+ -> ? + NADPH + H+ (48% relative activity as compared to 2-propanol); Thermococcus sibiricus [Stekhanova 2010]
- D-ribose + NADP+ -> ? + NADPH + H+ (35% relative activity as compared to 2-propanol); Thermococcus sibiricus [Stekhanova 2010]
- D-xylose + NADP+ -> ? + NADPH + H+ (246% of the activity with 2-propanol); Thermococcus sibiricus [Stekhanova 2010]
- D-xylose + NADP+ -> ? + NADPH + H+ (246% relative activity as compared to 2-propanol); Thermococcus sibiricus [Stekhanova 2010]
- decan-1-ol + NADP+ <=> decanal + NADPH (decrease in enzyme activity with increase in chain length); Acinetobacter calcoaceticus [Wales 1994]
- decanal + NAD(P)H -> decan-1-ol + NAD(P)+; Rattus norvegicus [Fidge 1968]
- dimethylglyoxal + NADPH + H+ -> ? + NADP+ (270% of the activity with pyruvaldehyde); Thermococcus sibiricus [Stekhanova 2010]
- dimethylglyoxal + NADPH + H+ -> ? + NADP+ (270% relative activity as compared to pyruvaldehyde); Thermococcus sibiricus [Stekhanova 2010]
- DL-glyceraldehyde + NADPH + H+ -> ?; Homo sapiens [Lundova 2015]
- dodecan-1-ol + NADP+ <=> dodecanal + NADPH (decrease in enzyme activity with increase in chain length); Acinetobacter calcoaceticus [Wales 1994]
- dodecanal + NAD(P)H -> dodecan-1-ol + NAD(P)+; Rattus norvegicus [Fidge 1968]
- estrone + NADPH + H+ -> ?; Homo sapiens [Lundova 2015]
- ethanal + NAD(P)H -> ethanol + NAD(P)+; Rattus norvegicus [Fidge 1968]
- ethanediol + NADP+ -> glyoxal + NADPH; Moniezia expansa [Brophy 1990]
- ethanediol + NADP+ <=> glyoxal + NADPH (8.5% of activity with hexan-1-ol); Acinetobacter calcoaceticus [Wales 1994]
- ethanol + NAD+ -> acetaldehyde + NADH + H+ (enzyme appears to preferentially catalyze the reductive reaction. Activity with NAD+ is 75% less than that detected with NADP+); Haloarcula marismortui [Timpson 2012a]
- ethanol + NAD+ <=> acetaldehyde + NADH + H+; Pyrococcus horikoshii [Sugimoto 2017]
- ethanol + NADP+ -> acetaldehyde + NADPH + H+ (36% relative activity as compared to 2-propanol); Thermococcus sibiricus [Stekhanova 2010]
- ethanol + NADP+ -> acetaldehyde + NADPH + H+ (84% of the activtiy with 1-propanol); Halobacterium sp., Halobacterium sp. NRC-1 [Liliensiek 2013]
- ethanol + NADP+ -> acetaldehyde + NADPH + H+ (85% compared to activity with 1-propanol); Halobacterium salinarum, Halobacterium salinarum NRC 1 [Liliensiek 2013]
- ethanol + NADP+ -> acetaldehyde + NADPH + H+ (about 50% of the activity with 1-butanol); Haloferax volcanii, Haloferax volcanii DSM 3757 [Timpson 2012b]
- ethanol + NADP+ -> acetaldehyde + NADPH + H+ (enzyme appears to preferentially catalyze the reductive reaction. Activity with NAD+ is 75% less than that detected with NADP+); Haloarcula marismortui [Timpson 2012a]
- ethanol + NADP+ <=> acetaldehyde + NADPH + H+; Saccharomyces cerevisiae, Saccharomyces cerevisiae D273-10B [Wales 1994]
- ethanol + NADP+ <=> ethanal + NADPH + H+; Leuconostoc mesenteroides, Leuconostoc mesenteroides IFO 3426 [Hatanaka 1974]
- ethanol + NADP+ <=> ethanal + NADPH + H+ (8.5% of activity with hexan-1-ol); Acinetobacter calcoaceticus [Wales 1994]
- ethanol + NADP+ <=> ethanal + NADPH + H+ (oxidation rate at 5% of reduction rate); Moniezia expansa [Brophy 1990]
- ethyl acetoacetate + NADPH + H+ <=> ? + NADP+; Starmerella magnoliae [Bartsch 2020]
- farnesyl aldehyde + NAD(P)H -> farnesol + NAD(P)+; Rattus norvegicus [Fidge 1968]
- formaldehyde + NADPH + H+ -> methanol + NADP+; Ralstonia sp. [Kulig 2013]
- furan-2-carbaldehyde + NADPH + H+ -> (furan-2-yl)methanol + NADP+; Ralstonia sp. [Kulig 2013]
- furfural + NADPH + H+ -> (furan-2-yl)methanol + NAD(P)+ (5% activity compared to pentanal); Pectobacterium atrosepticum [Elleuche 2014]
- glycerol + NADP+ -> glyceraldehyde + NADPH + H+ (16% relative activity as compared to 2-propanol); Thermococcus sibiricus [Stekhanova 2010]
- glycoaldehyde + NADPH + H+ -> ? (5% activity compared to pentanal); Pectobacterium atrosepticum [Elleuche 2014]
- glyoxylic acid + NADPH + H+ -> ? + NADP+ (36% relative activity as compared to pyruvaldehyde); Thermococcus sibiricus [Stekhanova 2010]
- heptan-1-ol + NADP+ <=> heptanal + NADPH; Acinetobacter calcoaceticus [Wales 1994]
- heptan-4-one + NADPH + H+ -> heptan-4-ol + NADP+; Ralstonia sp. [Kulig 2013]
- heptanal + NAD(P)H -> heptan-1-ol + NAD(P)+; Rattus norvegicus [Fidge 1968]
- heptanal + NADPH + H+ -> 1-heptanol + NAD(P)+ (56% activity compared to pentanal); Pectobacterium atrosepticum [Elleuche 2014]
- hexan-1-ol + NADP+ -> hexaldehyde + NADPH + H+; Ralstonia sp. [Kulig 2013]
- hexan-1-ol + NADP+ -> hexanal + NADPH; Bacillus subtilis, Escherichia coli, Rhodococcus rhodochrous, Pseudomonas aeruginosa, Pseudomonas putida, Acinetobacter calcoaceticus, Mycobacterium tuberculosis, Rhodotorula graminis, Streptomyces rimosus, Streptomyces rimosus 4018, Rhodococcus rhodochrous NCIMB 13259, Pseudomonas putida NCIMB 9494, Rhodotorula graminis KGX 39, Bacillus subtilis NCIMB 3610, Escherichia coli ML30, Moniezia expansa [Wales 1994, Brophy 1990]
- hexan-1-ol + NADP+ <=> hexanal + NADPH; Saccharomyces cerevisiae, Acinetobacter calcoaceticus, Saccharomyces cerevisiae D273-10B [Wales 1994]
- hexan-2-one + NADPH + H+ -> hexan-2-ol + NADP+; Ralstonia sp. [Kulig 2013]
- hexanal + NADPH + H+ -> 1-hexanol + NAD(P)+ (62% activity compared to pentanal); Pectobacterium atrosepticum [Elleuche 2014]
- hexanal + NADPH + H+ -> hexan-1-ol + NADP+; Ralstonia sp. [Kulig 2013]
- hexanal + NADPH + H+ -> hexanol + NADP+; Solanum tuberosum [Montesano 2003]
- hydrocinnamaldehyde + NADPH + H+ -> hydrocinnamyl alcohol + NADP+; Solanum tuberosum [Montesano 2003]
- isoamyl alcohol + NADP+ -> ? + NADPH + H+ (about 80% of the activity with 1-butanol); Haloferax volcanii [Timpson 2012b]
- L-arabinose + NADP+ -> ? + NADPH + H+ (17% relative activity as compared to 2-propanol); Thermococcus sibiricus [Stekhanova 2010]
- linolenyl aldehyde + NAD(P)H -> linolenol + NAD(P)+; Rattus norvegicus [Fidge 1968]
- linoleyl aldehyde + NAD(P)H -> linoleol + NAD(P)+; Rattus norvegicus [Fidge 1968]
- mannitol + NADP+ <=> D-mannose + NADPH (6.5% of activity with hexan-1-ol); Acinetobacter calcoaceticus [Wales 1994]
- methanol + NAD+ <=> formaldehyde + NADH + H+; Pyrococcus horikoshii, Pyrococcus horikoshii DSM 12428, Pyrococcus horikoshii NBRC 100139, Pyrococcus horikoshii JCM 9974, Pyrococcus horikoshii ATCC 700860, Pyrococcus horikoshii OT-3 [Sugimoto 2017]
- methylglyoxal + NADPH + H+ -> 2-hydroxy-propanal + NADP+; Moniezia expansa [Brophy 1990]
- methylglyoxal + NADPH + H+ -> ? (29% activity compared to pentanal); Pectobacterium atrosepticum [Elleuche 2014]
- octan-1-ol + NADP+ -> octaldehyde + NADPH + H+; Ralstonia sp. [Kulig 2013]
- octan-1-ol + NADP+ <=> octanal + NADPH (decrease in enzyme activity with increase in chain length); Acinetobacter calcoaceticus [Wales 1994]
- octan-1-ol + NADP+ <=> octanal + NADPH + H+; Saccharomyces cerevisiae [Wales 1994]
- octan-2-one + NADPH + H+ -> octan-2-ol + NADP+; Ralstonia sp. [Kulig 2013]
- octanal + NAD(P)H + H+ -> octan-1-ol + NAD(P)+; Rattus norvegicus [Fidge 1968]
- octanal + NADPH + H+ -> 1-octanol + NAD(P)+ (55% activity compared to pentanal); Pectobacterium atrosepticum [Elleuche 2014]
- octanal + NADPH + H+ -> octanol + NADP+; Solanum tuberosum [Montesano 2003]
- oleyl aldehyde + NAD(P)H -> oleol + NAD(P)+; Rattus norvegicus [Fidge 1968]
- pentan-1-ol + NADP+ -> pentaldehyde + NADPH + H+; Ralstonia sp. [Kulig 2013]
- pentan-1-ol + NADP+ -> pentanal + NADPH; Saccharomyces cerevisiae, Saccharomyces cerevisiae D273-10B [Wales 1994]
- pentan-1-ol + NADP+ <=> pentanal + NADPH; Leuconostoc mesenteroides, Leuconostoc mesenteroides IFO 3426 [Hatanaka 1974]
- pentan-1-ol + NADP+ <=> pentanal + NADPH (4% of activity with hexan-1-ol); Acinetobacter calcoaceticus [Wales 1994]
- pentanal + NADPH + H+ -> 1-pentanol + NAD(P)+ (100% activity); Pectobacterium atrosepticum [Elleuche 2014]
- propan-1-ol + NADP+ -> propionaldehyde + NADPH + H+; Ralstonia sp. [Kulig 2013]
- propan-1-ol + NADP+ <=> propanal + NADPH (28% of activity with hexan-1-ol); Acinetobacter calcoaceticus [Wales 1994]
- propan-1-ol + NADP+ <=> propanal + NADPH (oxidation rate at 5% of reduction rate); Moniezia expansa [Brophy 1990]
- propan-2-ol + NADP+ -> propan-2-one + NADPH + H+; Ralstonia sp. [Kulig 2013]
- propanal + NADPH + H+ -> 1-propanol + NAD(P)+ (14% activity compared to pentanal); Pectobacterium atrosepticum [Elleuche 2014]
- propionaldehyde + NADPH + H+ -> propanol + NADP+ (37.1% activity compared to 3-hydroxypropionaldehyde); Klebsiella pneumoniae, Klebsiella pneumoniae DSM2026 [Ma 2013]
- pyridine-2-carbaldehyde + NADPH + H+ -> (pyridin-2-yl)methanol + NADP+; Ralstonia sp. [Kulig 2013]
- pyruvaldehyde + NADPH + H+ -> ? + NADP+; Thermococcus sibiricus [Stekhanova 2010]
- pyruvaldehyde + NADPH + H+ -> lactaldehyde + NADP+; Thermococcus sibiricus, Thermococcus sibiricus DSM 12597 [Stekhanova 2013, Stekhanova 2010]
- rac-1-nonen-4-ol + NADP+ -> (S)-1-nonen-4-ol + 1-nonen-4-one + NADPH + H+; Thermoanaerobacter brockii [Holec 2016]
- rac-1-phenylethanol + NAD(P)+ -> acetophenone + (R)-1-phenylethanol + NAD(P)H + H+; Rhodococcus ruber [Brummund 2015]
- rac-1-phenylethanol + NADP+ -> (R)-1-phenylethanol + (S)-1-phenylethanol + NADPH + H+; Thermoanaerobacter brockii [Holec 2016]
- retinal + NAD(P)H -> retinol + NAD(P)+; Rattus norvegicus [Fidge 1968]
- retinaldehyde + NADH -> retinol + NAD+; Leuconostoc mesenteroides, Cucumis melo, Homo sapiens [Hatanaka 1974, Rhodes 1973, Belyaeva 2002]
- retinaldehyde + NADH <=> retinol + NAD+; Rattus norvegicus [Thomas 2005]
- ribitol + NADP+ <=> D-ribose + NADPH (4% of activity with hexan-1-ol); Acinetobacter calcoaceticus [Wales 1994]
- salicylaldehye + NADPH + H+ -> salicylalcohol + NADP+; Solanum tuberosum [Montesano 2003]
- tetradecanal + NAD(P)H -> tetradecan-1-ol + NAD(P)+; Rattus norvegicus [Fidge 1968]
- trans-2,cis-6-nonadienal + NAD(P)+ -> trans-2,cis-6-nonadienol + NAD(P)H; Leuconostoc mesenteroides [Hatanaka 1974]
- trans-2,cis-6-nonadienal + NADPH + H+ -> trans-2,cis-6-nonadienol + NADP+; Solanum tuberosum [Montesano 2003]
- trans-2-hexenal + NADPH + H+ -> trans-2-hexenol + NADP+; Solanum tuberosum [Montesano 2003]
- trans-2-nonenal + NADPH + H+ -> trans-2-nonen-1-ol + NADP+; Moniezia expansa [Brophy 1990]
- trans-2-nonenal + NADPH + H+ -> trans-2-nonenol + NADP+; Solanum tuberosum [Montesano 2003]
- trans-2-octenal + NADPH + H+ -> trans-2-octen-1-ol + NADP+; Moniezia expansa [Brophy 1990]
- trans-2-pentenol + NAD(P)+ -> trans-2-pentenal + NAD(P)H; Leuconostoc mesenteroides [Hatanaka 1974]
- trans-trans-2,4-decadienal + NADPH + H+ -> trans-trans-2,4-decadienol + NADP+; Moniezia expansa [Brophy 1990]
- vanillyl alcohol + NAD+ -> vanillin + NADH + H+; Equus caballus [Holec 2016]

Cofactors:
- NAD(P)H; Leuconostoc mesenteroides, Cucumis melo [Hatanaka 1974, Rhodes 1973]
- NAD(P)H (50% of NADPH reduction rate with NADH); Moniezia expansa [Brophy 1990]
- NAD(P)H (half maximal velocity with 0.0004 mM NADH and 0.04 mM NADPH); Rattus norvegicus [Fidge 1968]
- NAD(P)H (strains B592 and B593, higher activities with NADP(H) than with NAD(H)); Clostridium beijerinckii [Hiu 1987]
- NAD+; Rattus norvegicus, Thermococcus kodakarensis, Equus caballus, Thermoanaerobacter brockii, Ralstonia sp., Rhodococcus ruber, Starmerella magnoliae, Thermoanaerobacter ethanolicus, Pyrococcus horikoshii [Thomas 2005, Wu 2013, Holec 2016, Brummund 2015, Bartsch 2020, An 2019, Sugimoto 2017]
- NAD+ (activity is 75% less than that detected with NADP+); Haloarcula marismortui [Timpson 2012a]
- NAD+ (dual cofactor dependency, NAD+ shows 60% of the activity with NADP+); Halobacterium salinarum [Liliensiek 2013]
- NAD+ (dual cofactor specificity, activity with NAD+ is 14% compared to the activity with NADP+ at pH 11.0 with 4 M KCl); Haloferax volcanii [Timpson 2012b]
- NADH; Rattus norvegicus, Acetivibrio thermocellus, Klebsiella pneumoniae, Starmerella magnoliae, Thermoanaerobacter ethanolicus, Pyrococcus horikoshii [Thomas 2005, Brown 2011, Ma 2013, Bartsch 2020, An 2019, Sugimoto 2017]
- NADH (about 60% of the activity with NADPH); Halobacterium sp. [Liliensiek 2013]
- NADH (in wild-type strains, NADH is the preferred cofactor for both aldehyde dehydrogenase ALDH and alcohol dehydrogenase ADH activities. In high-ethanol-producing (ethanologen) strains of Thermoanaerobacterium saccharolyticum, both ALDH and ADH activities show increased NADPH-linked activity); Thermoanaerobacterium saccharolyticum [Zheng 2015]
- NADH (in wild-type strains, NADH is the preferred cofactor for both aldehyde dehydrogenase ALDH and alcohol dehydrogenase ADH activities. The AdhE protein of the ethanologenic strain of Clostridium thermocellum has acquired high NADPH-linked ADH activity while maintaining NADH-linked ALDH and ADH activities at wild-type levels); Acetivibrio thermocellus [Zheng 2015]
- NADP+; Solanum tuberosum, Thermococcus kodakarensis, Equus caballus, Thermoanaerobacter brockii, Ralstonia sp., Rhodococcus ruber, Starmerella magnoliae, Thermoanaerobacter ethanolicus [Montesano 2003, Wu 2013, Holec 2016, Kulig 2013, Brummund 2015, Bartsch 2020, An 2019]
- NADP+ (dual cofactor dependency, NAD+ shows 60% of the activity with NADP+); Halobacterium salinarum [Liliensiek 2013]
- NADP+ (dual cofactor specificity, activity with NAD+ is 14% compared to the activity with NADP+ at pH 11.0 with 4 M KCl); Haloferax volcanii [Timpson 2012b]
- NADP+ (preferred cofactor. Activity with NAD+ is 75% less than that detected with NADP+); Haloarcula marismortui [Timpson 2012a]
- NADPH; Bacillus subtilis, Escherichia coli, Saccharomyces cerevisiae, Rhodococcus rhodochrous, Pseudomonas aeruginosa, Pseudomonas putida, Acinetobacter calcoaceticus, Mycobacterium tuberculosis, Rhodotorula graminis, Streptomyces rimosus, Solanum tuberosum, Thermococcus sibiricus, Pectobacterium atrosepticum, Ralstonia sp., Klebsiella pneumoniae, Starmerella magnoliae, Thermoanaerobacter ethanolicus [Wales 1994, Montesano 2003, Stekhanova 2010, Elleuche 2014, Kulig 2013, Ma 2013, Bartsch 2020, An 2019]
- NADPH (in wild-type strains, NADH is the preferred cofactor for both aldehyde dehydrogenase ALDH and alcohol dehydrogenase ADH activities. In high-ethanol-producing (ethanologen) strains of Thermoanaerobacterium saccharolyticum, both ALDH and ADH activities show increased NADPH-linked activity); Thermoanaerobacterium saccharolyticum [Zheng 2015]
- NADPH (preferred cofactor); Halobacterium sp. [Liliensiek 2013]
- NADPH (the enzyme prefers NADPH as a cofactor); Homo sapiens [Lundova 2015]
- NADPH (the ethanol tolerant phenotype of Clostridium thermocellum is primarily due to a mutated bifunctional acetaldehyde-CoA/alcohol dehydrogenase gene (adhE). The mutant displays a complete loss of NADH-dependent activity with concomitant acquisition of NADPH-dependent activity); Acetivibrio thermocellus [Brown 2011]
- NADPH (the specificity towards NADP(H) is determined by residues Gly198, Ser199, Arg200 and Tyr218); Clostridium beijerinckii, Thermoanaerobacter brockii [Korkhin 1998]

Metals and ions:
- metal independency is supported by the absence of a significant effect of TsAdh319 preincubation with 10 mM Me2+ for 30 min before measuring the activity in the presence of 1 mM Me2+ or EDTA; Thermococcus sibiricus [Stekhanova 2010]
- no activity with Ca2+, Mg2+, Zn2+, and Cu2+. The Fe2+-reconstituted Ni-PhADH is sensitively and rapidly inactivated by dioxygen gas. The activity of apoform o-PhADH is significantly lower than that of Ni2+-bound PhADH. The enzyme is inactivated by the replacement of the ferrous ion in the active site with another metal ion such as a zinc ion, which has been considered an inhibitor of iron-activating group III ADHs; Pyrococcus horikoshii [Sugimoto 2017]
- Ca2+ (Ca2+ has an stabilizing effect. With 1.0 mM CaCl2, the enzyme is completely stable at 0°C for 2 h and after 3.5 h almost 90% of the initial activity is retained); Ralstonia sp. [Kulig 2013]
- Co2+ (moderately activating the reduction of butanal, but no activation of oxidation of 1-butanol); Pyrococcus horikoshii [Sugimoto 2017]
- Co2+ (required); Pectobacterium atrosepticum [Elleuche 2014]
- Fe2+ (moderately activating the reduction of butanal, but only very weak activation of oxidation of 1-butanol); Pyrococcus horikoshii [Sugimoto 2017]
- Fe3+ (moderately activating the reduction of butanal, but no activation of oxidation of 1-butanol); Pyrococcus horikoshii [Sugimoto 2017]
- K+ (optimally active in the presence of 2 M KCl); Haloarcula marismortui [Timpson 2012a]
- KCl (600 mM, 147% of initial activity); Thermococcus sibiricus [Stekhanova 2010]
- KCl (a preference for KCl over NaCl is observed, with best activity at 4 M KCl); Halobacterium salinarum [Liliensiek 2013]
- KCl (activity increases in the presence of KCl is maintained even at concentration of 3 M); Thermococcus sibiricus [Stekhanova 2010]
- KCl (maximally active with ethanol with 4 M KCl. It is maximally active with 1-propanol with 2 M KCl and with 1-butanol and 1-pentanol with 1 M KCl. Optimum activity with the secondary alcohols, 2-propanol and 2-butanol, is observed with 3 M KCl and 2 M KCl, respectively, and with isoamyl alcohol in the presence of 1 M KCl. Maximum activity with benzyl alcohol is detected with 2 M KCl. Catalyzed the reductive reaction optimally at pH 6.0 with 1 M KCl); Haloferax volcanii [Timpson 2012b]
- KCl (maximum activity in presence of 4 M KCl); Halobacterium sp. [Liliensiek 2013]
- Mn2+ (moderately activating the reduction of butanal, but only very weak activation of oxidation of 1-butanol); Pyrococcus horikoshii [Sugimoto 2017]
- NaCl (400 mM, 206% of initial activity); Thermococcus sibiricus [Stekhanova 2010]
- NaCl (activity increases in the presence of NaCl is maintained even at concentration of 4 M); Thermococcus sibiricus [Stekhanova 2010]
- NaCl (activity is increased in the presence of NaCl and remains at the elevated level up to 4 M of NaCl. The rates of 2-propanol and 2,5-hexanediol oxidation are increased by more than 2fold after the addition of NaCl up to 1 M to the assay mixture and is retained at the increased level up to 4 M of NaCl); Thermococcus sibiricus [Stekhanova 2013]
- NaCl (the enzyme requires high salt concentrations for its activity, a preference for KCl over NaCl is observed); Halobacterium salinarum [Liliensiek 2013]
- Ni2+ (required for reduction of butanal, activates, but only slightly in oxidation of 1-butanol); Pyrococcus horikoshii [Sugimoto 2017]

Activators (+):
- cysteine; Rattus norvegicus [Fidge 1968]
- GSH; Rattus norvegicus [Fidge 1968]
- hexane (in asymmetric reduction by TeSADH in pure hexane, the organic solvent makes the process more efficient by allowing high concentrations of substrates to be used); Thermoanaerobacter ethanolicus [An 2019]
- methyl jasmonate; Solanum tuberosum [Montesano 2003]
- salicylic acid; Solanum tuberosum [Montesano 2003]

Inhibitors (-):
- dithiothreitol and EDTA have no effect on either oxidative or reductive activity; Thermococcus kodakarensis [Wu 2013]
- the Fe2+-reconstituted Ni-PhADH was sensitively and rapidly inactivated by dioxygen gas. The enzyme is inactivated by the replacement of the ferrous ion in the active site with another metal ion such as a zinc ion, which has been considered an inhibitor of iron-activating group III ADHs; Pyrococcus horikoshii [Sugimoto 2017]
- (R)-2-hydroxypropiophenone; Ralstonia sp. [Kulig 2013]
- 2-mercaptoethanol (slight inhibition); Rattus norvegicus [Fidge 1968]
- 4-chloromercuribenzoate; Cucumis melo [Rhodes 1973]
- 4-chloromercuribenzoate (0.01 mM, complete inhibition); Acinetobacter calcoaceticus [Wales 1994]
- 4-chloromercuribenzoate (0.01 mM, complete inhibition; some protection of partial inhibition resulting from 0.001 mM 4-chloromercuribenzoate in the presence of 1 mM NADP+, almost complete protection with 10 mM hexan-1-ol); Saccharomyces cerevisiae [Wales 1994]
- 4-chloromercuribenzoate (1 mM, 100% inhibition); Leuconostoc mesenteroides [Hatanaka 1974]
- 8-hydroxyquinoline (1 mM, 100% inhibition with NAD+ as cofactor, 40% with NADP+ as cofactor); Leuconostoc mesenteroides [Hatanaka 1974]
- acetonitrile (complete inhibition in buffer without NaCl and in buffer with 600 mM NaCl); Thermococcus sibiricus [Stekhanova 2010]
- Ag+; Thermococcus kodakarensis [Wu 2013]
- AgNO3 (1 mM, 100% inhibition); Leuconostoc mesenteroides [Hatanaka 1974]
- Ca2+; Thermococcus kodakarensis [Wu 2013]
- CdCl2 (1 mM, 24% inhibition with NAD+ as cofactor); Leuconostoc mesenteroides [Hatanaka 1974]
- chloroform (21% inhibition in buffer without NaCl, 19% inhibition in buffer with 600 mM NaCl); Thermococcus sibiricus [Stekhanova 2010]
- Co2+; Thermococcus kodakarensis [Wu 2013]
- Cu2+; Thermococcus kodakarensis [Wu 2013]
- CuSO4 (1 mM, 75% inhibition with NAD+ as cofactor, 56% with NADP+ as cofactor); Leuconostoc mesenteroides [Hatanaka 1974]
- Cyclohexanol; Ralstonia sp. [Kulig 2013]
- Dimethyl formamide (87% inhibition in buffer without NaCl, 59% inhibition in buffer with 600 mM NaCl); Thermococcus sibiricus [Stekhanova 2010]
- dimethyl sulfoxide (complete inhibition in buffer without NaCl, 60% inhibition in buffer with 600 mM NaCl); Thermococcus sibiricus [Stekhanova 2010]
- EDTA (10 mM, 20% inhibition); Saccharomyces cerevisiae [Wales 1994]
- EDTA (5 mM, 20% inhibition; 5 mM, 80% of initial activity); Thermococcus sibiricus [Stekhanova 2010]
- EDTA (complete inhibition at 1 mM); Pectobacterium atrosepticum [Elleuche 2014]
- ethyl acetate (complete inhibition in buffer without NaCl, 67% inhibition in buffer with 600 mM NaCl); Thermococcus sibiricus [Stekhanova 2010]
- Fe2+ (10 mM, 74% of initial activity); Thermococcus sibiricus [Stekhanova 2010]
- Fe2+ (no activity at 1 mM); Pectobacterium atrosepticum [Elleuche 2014]
- FeSO4 (1 mM, 75% inhibition with NAD+ as cofactor, 46% with NADP+ as cofactor); Leuconostoc mesenteroides [Hatanaka 1974]
- FeSO4 (10 mM, 26% inhibition); Thermococcus sibiricus [Stekhanova 2010]
- HgCl2 (1 mM, 100% inhibition); Leuconostoc mesenteroides [Hatanaka 1974]
- iodoacetamide (1 mM, complete inhibition); Saccharomyces cerevisiae [Wales 1994]
- iodoacetic acid (1 mM, 29% inhibition with NAD+ as cofactor, 80% with NADP+ as cofactor); Leuconostoc mesenteroides [Hatanaka 1974]
- methanol (75% inhibition in buffer without NaCl, 81% inhibition in buffer with 600 mM NaCl); Thermococcus sibiricus [Stekhanova 2010]
- Mg2+ (10 mM, 78% of initial activity); Thermococcus sibiricus [Stekhanova 2010]
- Mg2+ (slight inhibition); Thermococcus kodakarensis [Wu 2013]
- n-decane (9% inhibition in buffer without NaCl, slight activation in buffer with 600 mM NaCl); Thermococcus sibiricus [Stekhanova 2010]
- N-ethylmaleimide (1 mM, complete inhibition); Saccharomyces cerevisiae [Wales 1994]
- N-ethylmaleimide (strong inhibition); Rattus norvegicus [Fidge 1968]
- n-hexane (40% inhibition in buffer without NaCl, slight activation in buffer with 600 mM NaCl); Thermococcus sibiricus [Stekhanova 2010]
- Ni2+ (14% residual activity at 1 mM); Pectobacterium atrosepticum [Elleuche 2014]
- o-phenanthroline (1 mM, 100% inhibition with NAD+ as cofactor, 40% with NADP+ as cofactor); Leuconostoc mesenteroides [Hatanaka 1974]
- o-phenanthroline (1 mM, 30% inhibition after 3 h incubation); Cucumis melo [Rhodes 1973]
- p-hydroxymercuribenzoate (strong inhibition); Rattus norvegicus [Fidge 1968]
- Phenobarbital (0.5 mM, 30% inhibition); Moniezia expansa [Brophy 1990]
- pyrazole (0.5 mM, 35% inhibition); Moniezia expansa [Brophy 1990]
- Sodium azide (10 mM, 40% inhibition); Saccharomyces cerevisiae [Wales 1994]
- Sodium glycocholate; Rattus norvegicus [Fidge 1968]
- Tween 80; Rattus norvegicus [Fidge 1968]
- Zn2+ (10 mM, 79% of initial activity); Thermococcus sibiricus [Stekhanova 2010]
- Zn2+ (14% residual activity at 1 mM); Pectobacterium atrosepticum [Elleuche 2014]
- ZnSO4 (10 mM, 21% inhibition); Thermococcus sibiricus [Stekhanova 2010]

Ki:
- 11.4 mM for Cyclohexanol (at pH 9.0 and 30°C); Ralstonia sp. [Kulig 2013]
- 16.4 mM for (R)-2-hydroxypropiophenone (at pH 7.5 and 30°C); Ralstonia sp. [Kulig 2013]

KM:
- Michaelis-Menten kinetics; Pyrococcus horikoshii [Sugimoto 2017]
- 0.00079 mM for NADPH; Saccharomyces cerevisiae [Wales 1994]
- 0.00433 mM for NADPH; Acinetobacter calcoaceticus [Wales 1994]
- 0.005 mM for NADPH (with benzaldehyde as cosubstrate, at pH 7.5 and 30°C); Ralstonia sp. [Kulig 2013]
- 0.006 mM for Butanal (enzyme from strain NRRL B592, at pH 7.5 and 25°C); Clostridium beijerinckii [Hiu 1987]
- 0.006 mM for Butanal (strain B592); Clostridium beijerinckii [Hiu 1987]
- 0.0066 mM for trans-2-nonenal; Moniezia expansa [Brophy 1990]
- 0.008 mM for NADPH (with cyclohexanone as cosubstrate, at pH 7.5 and 30°C); Ralstonia sp. [Kulig 2013]
- 0.0107 mM for methylglyoxal; Moniezia expansa [Brophy 1990]
- 0.011 mM for NADH (substrates NADH and butanal, pH 5.5, 30°C); Pyrococcus horikoshii [Sugimoto 2017]
- 0.02 mM for NADP+ (60°C, pH 10.5, cosubstrate: 2,5-hexandiol); Thermococcus sibiricus [Stekhanova 2013]
- 0.02 mM for NADPH (60°C, pH 7.5); Thermococcus sibiricus [Stekhanova 2010]
- 0.02 mM for NADPH (60°C, pH 7.5, cosubstrate: pyruvaldehyde); Thermococcus sibiricus [Stekhanova 2013]
- 0.02 mM for NADPH (pH 7.5, 60°C); Thermococcus sibiricus [Stekhanova 2010]
- 0.0202 mM for NADP+; Saccharomyces cerevisiae [Wales 1994]
- 0.022 mM for NADP+ (60°C, pH 10.5); Thermococcus sibiricus [Stekhanova 2010]
- 0.022 mM for NADP+ (pH 10.5, 60°C); Thermococcus sibiricus [Stekhanova 2010]
- 0.024 mM for NADH; Cucumis melo [Rhodes 1973]
- 0.029 mM for NADPH (pH 6.0, 50°C); Haloarcula marismortui [Timpson 2012a]
- 0.03 mM for NAD+ (substrates NAD+ and 1-butanol, pH 9.0, 30°C); Pyrococcus horikoshii [Sugimoto 2017]
- 0.032 mM for NADPH (pH 6.0, temperature not specified in the publication); Haloferax volcanii [Timpson 2012b]
- 0.038 mM for NADP+; Acinetobacter calcoaceticus [Wales 1994]
- 0.05 mM for NADPH (pH 6.0, 50°C); Halobacterium salinarum, Halobacterium sp. [Liliensiek 2013]
- 0.059 mM for NADP+ (oxidation of ethanol); Leuconostoc mesenteroides [Hatanaka 1974]
- 0.06 mM for NADP+ (with benzyl alcohol as cosubstrate, at pH 9.0 and 30°C); Ralstonia sp. [Kulig 2013]
- 0.066 mM for NADP+ (with (RS)-1-phenylethanol as cosubstrate, at pH 6.0 and 70°C); Thermococcus kodakarensis [Wu 2013]
- 0.071 mM for NADPH (reduction of acrylaldehyde); Leuconostoc mesenteroides [Hatanaka 1974]
- 0.072 mM for NADPH (reduction of acetaldehyde); Leuconostoc mesenteroides [Hatanaka 1974]
- 0.075 mM for NADPH (moderately ethanol producing strain, pH 7.0, 55°C); Acetivibrio thermocellus [Zheng 2015]
- 0.08 mM for all-trans-retinal (pH 7.4, 37°C); Homo sapiens [Belyaeva 2002]
- 0.088 mM for NADH (wild-type, pH 7.0, 55°C); Acetivibrio thermocellus [Zheng 2015]
- 0.089 mM for NAD+ (with (RS)-1-phenylethanol as cosubstrate, at pH 6.0 and 70°C); Thermococcus kodakarensis [Wu 2013]
- 0.09 mM for pentanal (substrates NADH and pentanal, pH 5.5, 30°C); Pyrococcus horikoshii [Sugimoto 2017]
- 0.095 mM for NADH (reduction of acetaldehyde); Leuconostoc mesenteroides [Hatanaka 1974]
- 0.101 mM for NADP+ (pH 10.0, 50°C); Haloarcula marismortui [Timpson 2012a]
- 0.105 mM for NADH (with acetoin as cosubstrate, at pH 6.0 and 70°C); Thermococcus kodakarensis [Wu 2013]
- 0.113 mM for NADP+ (with meso-2,3-butanediol as cosubstrate, at pH 6.0 and 70°C); Thermococcus kodakarensis [Wu 2013]
- 0.113 mM for NADPH (with acetoin as cosubstrate, at pH 6.0 and 70°C); Thermococcus kodakarensis [Wu 2013]
- 0.125 mM for NADP+ (oxidation of allyl alcohol); Leuconostoc mesenteroides [Hatanaka 1974]
- 0.127 mM for NAD+ (with meso-2,3-butanediol as cosubstrate, at pH 6.0 and 70°C); Thermococcus kodakarensis [Wu 2013]
- 0.17 mM for NADH (moderately ethanol producing strain, pH 7.0, 55°C); Acetivibrio thermocellus [Zheng 2015]
- 0.2 mM for NADP+ (pH 10.0, 50°C); Halobacterium salinarum [Liliensiek 2013]
- 0.2 mM for NADP+ (pH 6.0, 50°C); Halobacterium sp. [Liliensiek 2013]
- 0.2-1 mM for NADP+ (pH 10.0, temperature not specified in the publication); Haloferax volcanii [Timpson 2012b]
- 0.22 mM for NADH (reduction of acrylaldehyde); Leuconostoc mesenteroides [Hatanaka 1974]
- 0.25 mM for Butanal (substrates NADH and butanal, pH 5.5, 30°C); Pyrococcus horikoshii [Sugimoto 2017]
- 0.32 mM for NADPH; Cucumis melo [Rhodes 1973]
- 0.32 mM for NADPH (pH 7.4, 37°C); Homo sapiens [Belyaeva 2002]
- 0.4 mM for all-trans-retinol (pH 7.4, 37°C); Homo sapiens [Belyaeva 2002]
- 0.5 mM for NAD+ (oxidation of allyl alcohol); Leuconostoc mesenteroides [Hatanaka 1974]
- 0.52 mM for 1-butanol (substrates NAD+ and 1-butanol, pH 9.0, 30°C); Pyrococcus horikoshii [Sugimoto 2017]
- 0.52 mM for NADPH (substrates NADPH and butanal, pH 5.5, 30°C); Pyrococcus horikoshii [Sugimoto 2017]
- 0.65 mM for NADP+ (pH 7.4, 37°C); Homo sapiens [Belyaeva 2002]
- 0.75 mM for Butanal; Saccharomyces cerevisiae [Wales 1994]
- 0.83 mM for NAD+ (oxidation of ethanol); Leuconostoc mesenteroides [Hatanaka 1974]
- 1.09 mM for heptan-1-ol; Acinetobacter calcoaceticus [Wales 1994]
- 1.22 mM for hexan-1-ol; Acinetobacter calcoaceticus [Wales 1994]
- 1.3 mM for acetaldehyde (cofactor NADH); Cucumis melo [Rhodes 1973]
- 1.4 mM for acetaldehyde (cosubstrate NADH, moderately ethanol producing strain, pH 7.0, 55°C); Acetivibrio thermocellus [Zheng 2015]
- 1.4 mM for acetaldehyde (cosubstrate NADPH, moderately ethanol producing strain, pH 7.0, 55°C); Acetivibrio thermocellus [Zheng 2015]
- 1.5 mM for 2,3-Pentanedione (60°C, pH 7.5); Thermococcus sibiricus [Stekhanova 2013]
- 1.6 mM for (R)-2-hydroxypropiophenone (at pH 7.5 and 30°C); Ralstonia sp. [Kulig 2013]
- 1.6 mM for acetaldehyde (wild-type, pH 7.0, 55°C); Acetivibrio thermocellus [Zheng 2015]
- 10.8 mM for cyclohexanone (at pH 7.5 and 30°C); Ralstonia sp. [Kulig 2013]
- 1060 mM for NAD+ (pH 7.4, 37°C); Homo sapiens [Belyaeva 2002]
- 107.9 mM for ethanol (pH 10.0, 50°C); Halobacterium salinarum [Liliensiek 2013]
- 107.9 mM for ethanol (pH 6.0, 50°C); Halobacterium sp. [Liliensiek 2013]
- 12.3 mM for benzyl alcohol (at pH 9.0 and 30°C); Ralstonia sp. [Kulig 2013]
- 1200 mM for NADH (pH 7.4, 37°C); Homo sapiens [Belyaeva 2002]
- 13.1 mM for (2S,5S)-2,5-hexanediol (60°C, pH 10.5); Thermococcus sibiricus [Stekhanova 2013]
- 14.1 mM for pentan-1-ol; Saccharomyces cerevisiae [Wales 1994]
- 15.6 mM for benzaldehyde (at pH 7.5 and 30°C); Ralstonia sp. [Kulig 2013]
- 150 mM for benzyl alcohol; Acinetobacter calcoaceticus [Wales 1994]
- 168 mM for 2-propanol (60°C, pH 10.5); Thermococcus sibiricus [Stekhanova 2013, Stekhanova 2010]
- 168 mM for 2-propanol (pH 10.5, 60°C); Thermococcus sibiricus [Stekhanova 2010]
- 17.75 mM for Pyruvaldehyde (60°C, pH 7.5); Thermococcus sibiricus [Stekhanova 2013, Stekhanova 2010]
- 17.75 mM for Pyruvaldehyde (pH 7.5, 60°C); Thermococcus sibiricus [Stekhanova 2010]
- 2.77 mM for propanal (substrates NADH and propanal, pH 5.5, 30°C); Pyrococcus horikoshii [Sugimoto 2017]
- 21.4 mM for 1-propanol (pH 10.0, 50°C); Halobacterium salinarum [Liliensiek 2013]
- 21.4 mM for 1-propanol (pH 6.0, 50°C); Halobacterium sp. [Liliensiek 2013]
- 24.1 mM for 4-methoxybenzaldehyde (pH 6.5, 30°C); Solanum tuberosum [Montesano 2003]
- 244 mM for (RS)-1-phenylethanol (with NAD+ as cosubstrate, at pH 6.0 and 70°C); Thermococcus kodakarensis [Wu 2013]
- 27.1 mM for trans-2-hexenal (pH 6.5, 30°C); Solanum tuberosum [Montesano 2003]

Enzyme: EC 1.1.1.71: alcohol dehydrogenase [NAD(P)+].

References:
[Korkhin 1998] Korkhin, Y.; Kalb(Giloa), A.J.; Peretz, M.; Bogin, O.; Burstein, Y.; Frolow, F. NADP-dependent bacterial alcohol dehydrogenases: crystal structure, cofactor-binding and cofactor specificity of the ADHs of Clostridium beijerinckii and Thermoanaerobacter brockii (1998), J. Mol. Biol., 278, 967-981.
[Wales 1994] Wales, M.R.; Fewson, C.A. NADP-dependent alcohol dehydrogenases in bacteria and yeast: purification and partial characterization of the enzymes from Acinetobacter calcoaceticus and Saccharomyces cerevisiae (1994), Microbiology, 140, 173-183.
[Brophy 1990] Brophy, P.M.; Crowley, P.; Barrett, J. A novel NADPH/NADH-dependent aldehyde reduction enzyme isolated from the tapeworm Moniezia expansa (1990), FEBS Lett., 263, 305-307.
[Hiu 1987] Hiu, S.F.; Zhu, C.X.; Yan R.T.; Chen, J.S. Butanol-ethanol dehydrogenase and butanol-ethanol-isopropanol dehydrogenase: different alcohol dehydrogenases in two strains of Clostridium beijerinckii (Clostridium butylicium) (1987), Appl. Environ. Microbiol., 53, 697-703.
[Hatanaka 1974] Hatanaka, A.; Kajiwara, T.; Tomohiro, S. Purification and properties of alcohol dehydrogenase from Leuconostoc mesenteroides (1974), Agric. Biol. Chem., 38, 1819-1833.
[Rhodes 1973] Rhodes, M.J.C. Co-factor specificity of plant alcohol dehydrogenase (1973), Phytochemistry, 12, 307-314.
[Fidge 1968] Fidge, N.H.; Goodman, D.S. The enzymatic reduction of retinal to retinol in rat intestine (1968), J. Biol. Chem., 243, 4372-4379.
[Belyaeva 2002] Belyaeva, O.V.; Kedishvili, N.Y. Human pancreas protein 2 (PAN2) has a retinal reductase activity and is ubiquitously expressed in human tissues (2002), FEBS Lett., 531, 489-493.
[Montesano 2003] Montesano, M.; Hyytiainen, H.; Wettstein, R.; Palva, E.T. A novel potato defence-related alcohol:NADP+ oxidoreductase induced in response to Erwinia carotovora (2003), Plant Mol. Biol., 52, 177-189.
[Thomas 2005] Thomas, S.; Prabhu, R.; Balasubramanian, K.A. Retinoid metabolism in the rat small intestine (2005), Br. J. Nutr., 93, 59-63.
[Timpson 2012a] Timpson, L.M.; Alsafadi, D.; Mac Donnchadha, C.; Liddell, S.; Sharkey, M.A.; Paradisi, F. Characterization of alcohol dehydrogenase (ADH12) from Haloarcula marismortui, an extreme halophile from the Dead Sea (2012), Extremophiles, 16, 57-66.
[Stekhanova 2013] Stekhanova, T.N.; Bezsudnova, E.Y.; Mardanov, A.V.; Gumerov, V.M.; Artemova, N.; Kleymenov, S.Y.; Popov, V.O. Sodium chloride-induced modulation of the activity and thermal stability of short-chain oxidoreductase from the archaeon Thermococcus sibiricus (2013), Appl. Biochem. Biotechnol., 171, 1877-1889.
[Stekhanova 2010] Stekhanova, T.N.; Mardanov, A.V.; Bezsudnova, E.Y.; Gumerov, V.M.; Ravin, N.V.; Skryabin, K.G.; Popov, V.O. Characterization of a thermostable short-chain alcohol dehydrogenase from the hyperthermophilic archaeon Thermococcus sibiricus (2010), Appl. Environ. Microbiol., 76, 4096-4098.
[Timpson 2012b] Timpson, L.M.; Liliensiek, A.K.; Alsafadi, D.; Cassidy, J.; Sharkeym M.A.; Liddell, S.; Allers, T.; Paradisi, F. A comparison of two novel alcohol dehydrogenase enzymes (ADH1 and ADH2) from the extreme halophile Haloferax volcanii (2012), Appl. Microbiol. Biotechnol., 97, 195-203.
[Liliensiek 2013] Liliensiek, A.K.; Cassidy, J.; Gucciardo, G.; Whitely, C.; Paradisi, F. Heterologous overexpression, purification and characterisation of an alcohol dehydrogenase (ADH2) from Halobacterium sp. NRC-1 (2013), Mol. Biotechnol., 55, 143-149.
[Wu 2013] Wu, X.; Zhang, C.; Orita, I.; Imanaka, T.; Fukui, T.; Xing, X.H. Thermostable alcohol dehydrogenase from Thermococcus kodakarensis KOD1 for enantioselective bioconversion of aromatic secondary alcohols (2013), Appl. Environ. Microbiol., 79, 2209-2217.
[Elleuche 2014] Elleuche, S.; Fodor, K.; von der Heyde, A.; Klippel, B.; Wilmanns, M.; Antranikian, G. Group III alcohol dehydrogenase from Pectobacterium atrosepticum: insights into enzymatic activity and organization of the metal ion-containing region (2014), Appl. Microbiol. Biotechnol., 98, 4041-4051.
[Zheng 2015] Zheng, T.; Olson, D.G.; Tian, L.; Bomble, Y.J.; Himmel, M.E.; Lo, J.; Hon, S.; Shaw, A.J.; van Dijken, J.P.; Lynd, L.R. Cofactor specificity of the bifunctional alcohol and aldehyde dehydrogenase (AdhE) in wild-type and mutant Clostridium thermocellum and Thermoanaerobacterium saccharolyticum (2015), J. Bacteriol., 197, 2610-2619.
[Brown 2011] Brown, S.D.; Guss, A.M.; Karpinets, T.V.; Parks, J.M.; Smolin, N.; Yang, S.; Land, M.L.; Klingeman, D.M.; Bhandiwad, A.; Rodriguez, M. Jr.; Raman, B.; Shao, X.; Mielenz, J.R.; Smith, J.C.; Keller, M.; Lynd, L.R. Mutant alcohol dehydrogenase leads to improved ethanol tolerance in Clostridium thermocellum (2011), Proc. Natl. Acad. Sci. USA, 108, 13752-71375.
[Holec 2016] Holec, C.; Neufeld, K.; Pietruszka, J. P450 BM3 monooxygenase as an efficient NAD(P)H-oxidase for regeneration of nicotinamide cofactors in ADH-catalysed preparative scale biotransformations (2016), Adv. Synth. Catal., 358, 1810-1819.
[Kulig 2013] Kulig, J.; Frese, A.; Kroutil, W.; Pohl, M.; Rother, D. Biochemical characterization of an alcohol dehydrogenase from Ralstonia sp. (2013), Biotechnol. Bioeng., 110, 1838-1848.
[Lundova 2015] Lundova, T.; Zemanova, L.; Malcekova, B.; Skarka, A.; Stambergova, H.; Havrankova, J.; Safr, M.; Wsol, V. Molecular and biochemical characterisation of human short-chain dehydrogenase/reductase member 3 (DHRS3) (2015), Chem. Biol. Interact., 234, 178-187.
[Ma 2013] Ma, C.W.; Zhang, L.; Dai, J.Y;, Xiu, Z.L. Characterization and cofactor binding mechanism of a novel NAD(P)H-dependent aldehyde reductase from Klebsiella pneumoniae DSM2026 (2013), J. Microbiol. Biotechnol., 23, 1699-1707.
[Brummund 2015] Brummund, J.; Sonke, T.; Mueller, M. Process Development for biocatalytic oxidations applying alcohol dehydrogenases (2015), Org. Process Res. Dev., 19, 1590-1595.
[Bartsch 2020] Bartsch, S.; Brummund, J.; Koepke, S.; Straatman, H.; Vogel, A.; Schuermann, M. Optimization of alcohol dehydrogenase for industrial scale oxidation of lactols (2020), Biotechnol. J., 15, e2000171 .
[An 2019] An, J.; Nie, Y.; Xu, Y. Structural insights into alcohol dehydrogenases catalyzing asymmetric reductions (2019), Crit. Rev. Biotechnol., 39, 366-379 .
[Sugimoto 2017] Sugimoto, C.; Takeda, K.; Kariya, Y.; Matsumura, H.; Yohda, M.; Ohno, H.; Nakamura, N. A method of expression for an oxygen-tolerant group III alcohol dehydrogenase from Pyrococcus horikoshii OT3 (2017), J. Biol. Inorg. Chem., 22, 527-534 .